alpha-L-Rhamnopyranosyl-(1->3)-N-acetyl-alpha-D-glucosaminyl-diphospho-trans,octacis-decaprenol
KEGG compound C20416

[Properties]
- Formula: C64H107NO16P2
- Exact mass: 1207.7065
- Mol weight: 1208.48

[Reactions]
- dTDP-L-rhamnose + N-Acetyl-alpha-D-glucosaminyl-diphospho-trans,octacis-decaprenol <=> dTDP + alpha-L-Rhamnopyranosyl-(1->3)-N-acetyl-alpha-D-glucosaminyl-diphospho-trans,octacis-decaprenol (R10175, EC 2.4.1.289)

[Pathways]
- Arabinogalactan biosynthesis - Mycobacterium (map00572)
- Metabolic pathways (map01100)

[Classification]
- Lipids > PR  Prenol lipids > PR03 Polyprenols > PR0303 Bactoprenol diphosphates

[Comment]
- Same as: G13119

[Cross-references]
- PubChem: 163312153
